Hexadecenoyl-CoA (cpd15238) in ModelSEED biochemistry

formula C37H61N7O17P3S, charge -3, mass 1000.0

Synonyms: Hexadecenoyl-CoA (n-C16:1CoA)

BiGG hdcoa

Formed in:
- ATP [inside] + CoA [inside] + H+ [inside] + hexadecenoate [outside] <=> PPi [inside] + AMP [inside] + Hexadecenoyl-CoA [inside] (rxn08453, EC 6.2.1.3)
- ATP + CoA + H+ + hexadecenoate <=> PPi + AMP + Hexadecenoyl-CoA (rxn09450)
- NADPH + O2 + 2 H+ + Palmitoyl-CoA <=> 2 H2O + NADP + Hexadecenoyl-CoA (rxn09459)
- H2O [inside] + ATP [inside] + Hexadecenoyl-CoA [outside] => ADP [inside] + Phosphate [inside] + H+ [inside] + Hexadecenoyl-CoA [inside] (rxn09847)
Consumed in:
- H2O + Hexadecenoyl-CoA <=> CoA + 2 H+ + hexadecenoate (rxn08443)
- Hexadecenoyl-CoA <=> H+ + (2E)-Hexadecenoyl-CoA (rxn08706, EC 5.3.3.8)
- 7 H2O + 7 NAD + 6 O2 + 7 CoA + Hexadecenoyl-CoA <=> 7 NADH + 8 Acetyl-CoA + 6 H2O2 + 8 H+ (rxn09469)
- 7 H2O + 7 NAD + NADPH + 7 O2 + 7 CoA + Hexadecenoyl-CoA <=> 7 NADH + NADP + 8 Acetyl-CoA + 7 H2O2 + 7 H+ (rxn09470)
- 0.27 Palmitoyl-CoA + 0.05 strcoa + 0.06 Lauroyl-CoA + 0.1 Myristoyl-CoA + 0.02 Decanoyl-CoA + 0.01 1,2-Diacylglycerol, yeast-specific + 0.17 Hexadecenoyl-CoA + 0.09 Octadecynoyl-CoA + 0.24 Octadecenoyl-CoA <=> CoA + 0.01 Triglyceride (rxn09491)
- Glycerone-phosphate + 0.27 Palmitoyl-CoA + 0.05 strcoa + 0.06 Lauroyl-CoA + 0.1 Myristoyl-CoA + 0.02 Decanoyl-CoA + 0.17 Hexadecenoyl-CoA + 0.09 Octadecynoyl-CoA + 0.24 Octadecenoyl-CoA <=> CoA + 0.01 1-Acyl-glycerone 3-phosphate, yeast-specific (rxn09547)
- Glycerol-3-phosphate + 0.27 Palmitoyl-CoA + 0.05 strcoa + 0.06 Lauroyl-CoA + 0.1 Myristoyl-CoA + 0.02 Decanoyl-CoA + 0.17 Hexadecenoyl-CoA + 0.09 Octadecynoyl-CoA + 0.24 Octadecenoyl-CoA <=> CoA + 0.01 1-Acyl-sn-glycerol 3-phosphate (rxn09548)
- 0.27 Palmitoyl-CoA + 0.05 strcoa + 0.01 1-Acyl-sn-glycerol 3-phosphate + 0.06 Lauroyl-CoA + 0.1 Myristoyl-CoA + 0.02 Decanoyl-CoA + 0.17 Hexadecenoyl-CoA + 0.09 Octadecynoyl-CoA + 0.24 Octadecenoyl-CoA <=> CoA + 0.01 Phosphatidate, yeast-specific (rxn09555)
- 0.02 Palmitoyl-CoA + 0.03 strcoa + 0.015 Myristoyl-CoA + 0.01 Episterol + 0.655 Hexadecenoyl-CoA + 0.01 Hexacosanoyl-CoA + 0.27 Octadecenoyl-CoA <=> CoA + 0.935 H+ + 0.01 episterol ester, yeast-specific (rxn13254)
- 0.02 Palmitoyl-CoA + 0.03 strcoa + 0.01 Ergosterol + 0.015 Myristoyl-CoA + 0.655 Hexadecenoyl-CoA + 0.01 Hexacosanoyl-CoA + 0.27 Octadecenoyl-CoA <=> CoA + 0.01 ergosterol-ester (rxn13257)
- 0.02 Palmitoyl-CoA + 0.03 strcoa + 0.015 Myristoyl-CoA + 0.01 Fecosterol + 0.655 Hexadecenoyl-CoA + 0.01 Hexacosanoyl-CoA + 0.27 Octadecenoyl-CoA <=> CoA + 0.935 H+ + 0.01 fecosterol ester, yeast-specific (rxn13287)
- 0.02 Palmitoyl-CoA + 0.03 strcoa + 0.01 Lanosterol + 0.015 Myristoyl-CoA + 0.655 Hexadecenoyl-CoA + 0.01 Hexacosanoyl-CoA + 0.27 Octadecenoyl-CoA <=> CoA + 0.935 H+ + 0.01 lanosterol ester, yeast-specific (rxn13335)
- 0.27 Palmitoyl-CoA + 0.05 strcoa + 0.06 Lauroyl-CoA + 0.1 Myristoyl-CoA + 0.02 Decanoyl-CoA + 0.17 Hexadecenoyl-CoA + 0.09 Octadecynoyl-CoA + 0.24 Octadecenoyl-CoA + 0.01 1-Acyl-sn-glycerol-3-phosphocholine, yeast-specific <=> CoA + 0.01 Lecithin (rxn13342)
- 0.02 Palmitoyl-CoA + 0.03 strcoa + 0.015 Myristoyl-CoA + 0.01 Zymosterol + 0.655 Hexadecenoyl-CoA + 0.01 Hexacosanoyl-CoA + 0.27 Octadecenoyl-CoA <=> CoA + 0.935 H+ + 0.01 zymosterol ester, yeast-specific (rxn13416)